MNXR119080: reaction in the MetaNetX namespace

Reaction: 2 malonyl-CoA + anthraniloyl-CoA + 2 H(+) = 3 CO2 + 2-Methyl-4-quinolinol + 3 CoA
Mass and charge balanced.
Compounds:
- malonyl-CoA (MNXM1106093; chebi:57384), C24H33N7O19P3S, charge -5, SMILES CC(C)(COP(=O)([O-])OP(=O)([O-])OC[C@H]1O[C@@H](N2C=NC3=C2N=CN=C3N)[C@H](O)[C@@H]1OP(=O)([O-])[O-])[C@@H](O)C(=O)NCCC(=O)NCCSC(=O)CC(=O)[O-]
- anthraniloyl-CoA (MNXM1182; chebi:57331), C28H37N8O17P3S, charge -4, SMILES CC(C)(COP(=O)([O-])OP(=O)([O-])OC[C@H]1O[C@@H](N2C=NC3=C2N=CN=C3N)[C@H](O)[C@@H]1OP(=O)([O-])[O-])[C@@H](O)C(=O)NCCC(=O)NCCSC(=O)C1=CC=CC=C1N
- H(+) (MNXM1; mnx:PROTON), H, charge 1, SMILES [H+]
- CO2 (MNXM13; chebi:16526), CO2, charge 0, SMILES O=C=O
- 2-Methyl-4-quinolinol (MNXM147732; chebi:194391), C10H9NO, charge 0, SMILES CC1=CC(=O)C2=C(C=CC=C2)N1
- CoA (MNXM727276; chebi:57287), C21H32N7O16P3S, charge -4, SMILES CC(C)(COP(=O)([O-])OP(=O)([O-])OC[C@H]1O[C@@H](N2C=NC3=C2N=CN=C3N)[C@H](O)[C@@H]1OP(=O)([O-])[O-])[C@@H](O)C(=O)NCCC(=O)NCCS
EC numbers: 2.3.1; 2.3.1.-

The same reaction in each source database:
- KEGG R12049: Anthraniloyl-CoA + 2 Malonyl-CoA <=> 2-Methylquinolin-4-ol + 3 CO2 + 3 CoA
- MetaCyc RXN-15021: anthraniloyl-CoA + 2 malonyl-CoA + 2 H+ => 2-methyl-4-hydroxyquinoline + 3 coenzyme A + 3 CO2
- ModelSEED rxn40985: 2 H+ + 2 Malonyl-CoA + Anthranilyl-CoA = 3 CoA + 3 CO2 + 2-methyl-4-hydroxyquinoline
